SynGO synapse annotation of Nf1
GO-CAM causal activity model. Organism: Rattus norvegicus.
Rationale: From Results section: "In control neurons expressing scrambled shRNA (sc-shRNA), the stimulated dendritic spine displayed a rapid increase in volume within 1 min after the stimulation (transient phase; Fig. 1B-D), and then the spine volume decayed over 5 min to a smaller sustained enlargement that was maintained for >30min (sustained phase; Fig. 1B,C,E)." (...) "In contrast, in neurons transfected with sh-NF1s, spine structural plasticity was significantly impaired during both transient and sustained phases (Fig. 1B-E). Overexpression of the GAP-related domain of neurofibromin (NF1-GRD; RasGAP domain) by itself did not cause any effects on structural plasticity, but rescued structural plasticity when coexpressed with sh-NF1 (Fig. 1B-E). These data suggest that Ras inactivation by neurofibromin is required for normal spine structural plasticity." "It has been reported that high Mg2+ inhibits circuit activity in organotypic slice cultures (Zhu et al., 2000) and significantly reduces Ras activation evoked by spontaneous neuronal activity (Zhu et al., 2002; Harvey et al., 2008). Under this condition, the impairment of spine enlargement by neurofibromin knock-down was rescued, indicating that the phenotype is due to spontaneous neuronal activity (Fig. 1B-E). These results suggest that the impaired spine plasticity in neurons expressing sh-NF1 is due to reduced inactivation of Ras evoked by spontaneous neuronal activity" "wedownregulated neurofibromin with sh-NF1 and imaged Ras activity with a FRET/FLIM Ras activation sensor, FRas2-M" (...) "we inhibited spontaneous network activity during expression of the sensor and shRNA with high Mg2+" (...) "sh-NF1 did not impair spine structural plasticity in neurons expressing the Ras sensor under this condition (Figs. 1, 3I-K)." "In control neurons, when 2-photon glutamate uncaging was applied near a single spine, Ras activity was rapidly increased within 1 min in the stimulated spine and decayed over 10 min (Fig. 3A,B,D)." (...) "In neurons expressing sh-NF1, the basal Ras activity in dendritic spines was higher (Fig. 3C), and, after glutamate uncaging, Ras was activated to a similar level to the control condition. However, Ras activation decayed much more slowly (Fig. 3D). Curve-fitting analyses indicate that the rate of Ras inactivation in neurons expressing sh-NF1 was only 10% of that in control neurons, whereas the peak amplitude of Ras activation did not show significant change (Fig. 3D-F). In contrast, in neurons expressing NF1-GRD, the basal activity was lower (Fig. 3C) and, after single spine stimulation, Ras activity decayed faster than in control neurons (Fig. 3D,F). These data indicate that neurofibromin is the major Ras inactivator in dendritic spines and is required for rapid inactivation of Ras." "Neurons expressing sh-NF1 showed reduced spine density after 5-7 d of transfection and the phenotype was rescued by overexpressing NF1-GRD or a dominant-negative Ras (Fig. 4A,B). In addition, inhibition of NMDARs with AP5 (100 uM) or neuronal activity with MgCl2 (10 mM) in the medium during the culture restored normal spine density (Fig. 4D-G). We observed no effects of sh-NF1 expression on the relative volume of dendritic spines, measured as fluorescence intensity within the spine normalized to that in the thick primary dendrite (Fig. 4C). These results suggest that hyperactivation of the NMDAR-Ras pathway due to knock-down of neurofibromin results in spine loss." "we observed reduced frequency of mEPSCs in neurons expressing sh-NF1 compared with untransfected neurons or with neurons expressing scshRNA (Fig. 5A,B). Conversely, the amplitude of mEPSCs was similar between control neurons and those expressing sh-NF1 (Fig. 5A,C). Therefore, these results suggest that neurofibromin plays an important role in the maintenance of spine structure by inactivating Ras rapidly.". Experimental description: From M&M section: "Hippocampal slicecultures were prepared from P6 or P7 rats of either sex, as described previously." Regarding overexpression, no data provided about the species of neurofibromin's GAP-related domain (NF1-GRD) sequence: "cDNA of the GAP-related domain from neurofibromin isoform I (NF1-GRD) was obtained from Dr. Fuyuhiko Tamanoi (University of California, Los Angeles, CA) through Addgene and inserted into the pCI vector."

Annotated activities:
1. activity of Nf1 [direct assay, microscopy, over expression analysis, patch-clamp recording, pharmacological assay: PMID 24431436]
   part of: postsynaptic signal transduction (occurs in glutamatergic synapse (part of hippocampal formation)) [PMID 24431436]

Gene products: Nf1